Curated chemical-gene interactions, Comparative Toxicogenomics Database
Organism: Cricetinae

The compound results in decreased activity of protein:
- NAT1 (PMID 15720122)

Compound: Hydroxyacetylaminofluorene (MeSH D006881)
